Equation: 11-cis-retinol + NAD(+) = 11-cis-retinal + NADH + H(+)
Left side:
- 11-cis-retinol: CHEBI:16302; formula C20H30O, charge 0; SMILES CC1=C(/C=C/C(C)=C/C=C\C(C)=C\CO)C(C)(C)CCC1
- NAD(+) [NAD(1−)]: CHEBI:57540; formula C21H26N7O14P2, charge -1; SMILES NC(=O)c1ccc[n+]([C@@H]2O[C@H](COP(=O)([O-])OP(=O)([O-])OC[C@H]3O[C@@H](n4cnc5c(N)ncnc54)[C@H](O)[C@@H]3O)[C@@H](O)[C@H]2O)c1
Right side:
- 11-cis-retinal: CHEBI:16066; formula C20H28O, charge 0; SMILES CC1=C(/C=C/C(C)=C/C=C\C(C)=C\C=O)C(C)(C)CCC1
- NADH [NADH(2−)]: CHEBI:57945; formula C21H27N7O14P2, charge -2; SMILES NC(=O)C1=CN([C@@H]2O[C@H](COP(=O)([O-])OP(=O)([O-])OC[C@H]3O[C@@H](n4cnc5c(N)ncnc54)[C@H](O)[C@@H]3O)[C@@H](O)[C@H]2O)C=CC1
- H(+) [hydron]: CHEBI:15378; formula H, charge 1; SMILES [H+]
Reaction SMILES (left to right): CC1=C(/C=C/C(C)=C/C=C\C(C)=C\CO)C(C)(C)CCC1.NC(=O)C1=CC=C[N+]([C@@H]2O[C@H](COP(=O)([O-])OP(=O)([O-])OC[C@H]3O[C@@H](N4C=NC5=C4N=CN=C5N)[C@H](O)[C@@H]3O)[C@@H](O)[C@H]2O)=C1>>CC1=C(/C=C/C(C)=C/C=C\C(C)=C\C=O)C(C)(C)CCC1.NC(=O)C1=CN([C@@H]2O[C@H](COP(=O)([O-])OP(=O)([O-])OC[C@H]3O[C@@H](N4C=NC5=C4N=CN=C5N)[C@H](O)[C@@H]3O)[C@@H](O)[C@H]2O)C=CC1.[H+]
Status: approved, chemically balanced.
Specific form of: a primary alcohol + NAD(+) = an aldehyde + NADH + H(+) (RHEA:10736)

Enzymes curated in Swiss-Prot (6 proteins, 4 organisms):
- Bos taurus (Bovine): RDH5 (Q27979; experimental; PMID:7544779, PMID:7836368, PMID:9654122)
- Homo sapiens (Human): RDH16 (O75452; by similarity); RDH5 (Q92781; experimental; PMID:10588954, PMID:11675386, PMID:9931293)
- Mus musculus (Mouse): Rdh16 (O54909; experimental; PMID:9407098); Rdh5 (O55240; experimental; PMID:10588954)
- Rattus norvegicus (Rat): Rdh16 (P50170; by similarity)

Literature: PMID:9407098, PMID:9931293, PMID:10369264, PMID:10588954, PMID:7544779, PMID:9654122, PMID:7836368

Enzyme classification: EC 1.1.1.315, 11-cis-retinol dehydrogenase
Gene Ontology function: GO:0004022 alcohol dehydrogenase (NAD+) activity
Cross-references: Reactome R-HSA-5362721.2; KEGG R03048
Rhea entry RHEA:42060.
